Enzyme: ribonucleoside-diphosphate reductase
EC 1.17.4.1
Class: Oxidoreductases > Acting on CH or CH2 groups > With a disulfide as acceptor
Systematic name: 2'-deoxyribonucleoside-5'-diphosphate:thioredoxin-disulfide 2'-oxidoreductase
Also called: ribonucleotide reductase (ambiguous); CDP reductase; ribonucleoside diphosphate reductase; UDP reductase; ADP reductase; nucleoside diphosphate reductase; ribonucleoside 5'-diphosphate reductase; ribonucleotide diphosphate reductase; 2'-deoxyribonucleoside-diphosphate:oxidized-thioredoxin 2'-oxidoreductase; RR; nrdB (gene name); nrdF (gene name); nrdJ (gene name)

[Reaction]
* 2'-deoxyribonucleoside 5'-diphosphate + thioredoxin disulfide + H2O = ribonucleoside 5'-diphosphate + thioredoxin

[Reactions in KEGG]
* 2'-Deoxyribonucleoside diphosphate + Tryparedoxin disulfide + H2O <=> Ribonucleoside diphosphate + Tryparedoxin (R08363)
* 2'-Deoxyribonucleoside diphosphate + Trypanothione disulfide + H2O <=> Ribonucleoside diphosphate + Trypanothione (R08364)
* 5-Fluorodeoxyuridine diphosphate + Thioredoxin disulfide + H2O <=> 5-Fluorouridine diphosphate + Thioredoxin (R11893)
* dADP + Thioredoxin disulfide + H2O <=> Thioredoxin + ADP (R02017)
* dUDP + Thioredoxin disulfide + H2O <=> Thioredoxin + UDP (R02018)
* dGDP + Thioredoxin disulfide + H2O <=> GDP + Thioredoxin (R02019)
* dCDP + Thioredoxin disulfide + H2O <=> Thioredoxin + CDP (R02024)
* 2'-Deoxyribonucleoside diphosphate + Thioredoxin disulfide + H2O <=> Ribonucleoside diphosphate + Thioredoxin (R04294)

[Substrates]
* 2'-deoxyribonucleoside 5'-diphosphate; thioredoxin disulfide; H2O

[Products]
* ribonucleoside 5'-diphosphate; thioredoxin

[Pathways]
* Purine metabolism (map00230)
* Pyrimidine metabolism (map00240)
* Glutathione metabolism (map00480)
* Drug metabolism - other enzymes (map00983)
* Metabolic pathways (map01100)

[Comment]
* This enzyme is responsible for the de novo conversion of ribonucleoside diphosphates into deoxyribonucleoside diphosphates, which are essential for DNA synthesis and repair. There are three types of this enzyme differing in their cofactors. Class Ia enzymes contain a diiron(III)-tyrosyl radical, class Ib enzymes contain a dimanganese-tyrosyl radical, and class II enzymes contain adenosylcobalamin. In all cases the cofactors are involved in generation of a transient thiyl (sulfanyl) radical on a cysteine residue, which attacks the substrate, forming a ribonucleotide 3'-radical, followed by water loss to form a ketyl (alpha-oxoalkyl) radical. The ketyl radical is reduced to 3'-keto-deoxynucleotide concomitant with formation of a disulfide anion radical between two cysteine residues. A proton-coupled electron-transfer from the disulfide radical to the substrate generates a 3'-deoxynucleotide radical, and the final product is formed when the hydrogen atom that was initially removed from the 3'-position of the nucleotide by the thiyl radical is returned to the same position. The disulfide bridge is reduced by the action of thioredoxin. cf. EC 1.1.98.6, ribonucleoside-triphosphate reductase (formate) and EC 1.17.4.2, ribonucleoside-triphosphate reductase (thioredoxin).

[Orthologs]
* ribonucleoside-diphosphate reductase subunit M1 (RRM1, K10807): human RRM1; budding yeast RNR1, RNR3; Arabidopsis RNR1
* Murid betaherpesvirus 1 ribonucleoside-diphosphate reductase (M45, K12970)
* ribonucleoside-diphosphate reductase subunit M2 (RRM2, K10808): human RRM2B, RRM2; budding yeast RNR4, RNR2; Arabidopsis RNR2A, TSO2
* ribonucleoside-diphosphate reductase beta chain (nrdB, nrdF, K00526): E. coli nrdB, nrdF
* Simplexvirus ribonucleoside-diphosphate reductase large subunit (UL39, K19448)
* Straboviridae ribonucleoside-diphosphate reductase subunit alpha (nrdA, K26039)
* ribonucleoside-diphosphate reductase alpha chain (nrdA, nrdE, K00525): E. coli nrdA, nrdE

[History]
* EC 1.17.4.1 created 1972, modified 2017

[References]
* Larsson A and Reichard P. Enzymatic synthesis of deoxyribonucleotides. IX. Allosteric effects in the reduction of pyrimidine ribonucleotides by the ribonucleoside diphosphate reductase system of Escherichia coli. J Biol Chem 241:2533-9 (1966) PMID:5330119
* Larsson A and Reichard P. Enzymatic synthesis of deoxyribonucleotides. X. Reduction of purine ribonucleotides; allosteric behavior and substrate specificity of the enzyme system from Escherichia coli B. J Biol Chem 241:2540-9 (1966) PMID:5330120
* Moore EC and Hurlbert RB. Regulation of mammalian deoxyribonucleotide biosynthesis by nucleotides as activators and inhibitors. J Biol Chem 241:4802-9 (1966) PMID:5926184
* Larsson A. Ribonucleotide reductase from regenerating rat liver. II. Substrate phosphorylation level and effect of deoxyadenosine triphosphate. Biochim Biophys Acta 324:447-51 (1973) PMID:4543472
* Lammers M and Follmann H. The ribonucleotide reductases - a unique group of metalloenzymes essential for cell-proliferation. Struct Bonding 54:27-91 (1983)
* Stubbe J et al. Mechanism of ribonucleoside diphosphate reductase from Escherichia coli. Evidence for 3'-C--H bond cleavage. J Biol Chem 258:1625-31 (1983) PMID:6337142
* Lenz R and Giese B. Studies on the Mechanism of Ribonucleotide Reductases. J Am Chem Soc 119:2784-2794 (1997)
* Lawrence CC et al. High-field EPR detection of a disulfide radical anion in the reduction of cytidine 5'-diphosphate by the E441Q R1 mutant of Escherichia coli ribonucleotide reductase. Proc Natl Acad Sci U S A 96:8979-84 (1999) PMID:10430881
* Qiu W et al. Characterization of enzymatic properties of human ribonucleotide reductase holoenzyme reconstituted in vitro from hRRM1, hRRM2, and p53R2 subunits. Biochem Biophys Res Commun 340:428-34 (2006) PMID:16376858
